Coenzyme A biosynthesis in Thermodesulfovibrio yellowstonii (strain ATCC 51303 / DSM 11347 / YP87)

Class: Cofactor biosynthesis

Sub-pathway: CoA from (R)-pantothenate
Step 4 of 5: Phosphopantetheine adenylyltransferase, gene coaD (THEYE_A0803), UniProt B5YK79, EC 2.7.7.3
  (R)-4'-phosphopantetheine + ATP + H(+) = 3'-dephospho-CoA + diphosphate [RHEA:19801]
  Cofactors: Mg(2+)
  Location: Cytoplasm
  Function: Reversibly transfers an adenylyl group from ATP to 4'-phosphopantetheine, yielding dephospho-CoA (dPCoA) and pyrophosphate.
  Evidence for the pathway: by sequence model
